Possible Homo sapiens genes, matched automatically to the figure's text: AHR, MYLK, MYLK2, MYLK3, MLC1, TJP1, CLDN7

Caption: TXYF alleviates IBS-D symptoms and restores intestinal barrier function by enriching Bifidobacterium, promoting TRP metabolism (5-HT, 5-HIAA, IAA, tryptamine, 2-oxindole), and activating the AhR signaling pathway to inhibit MLCK/p-MLC and upregulate tight junction proteins (ZO-1, Occludin, Claudin-1). The FMT experiment demonstrated that the microbiota from TXYF-treated donors recapitulated these protective effects
Paper: Tongxie Yaofang ameliorates IBS-D by targeting the gut microbiota-derived tryptophan metabolites and AhR signaling axis. Xiangyu Xie, et al. Front Microbiol. 2026 Apr 30;17(NA). PMC13173512, F0
Pathway figure: Tongxie Yaofang ameliorates IBS-D by targeting the gut microbiota-derived tryptophan metabolites and AhR signaling axis
